# septin 4
KEGG ortholog K16943
Symbol: SEPT4

## Pathways
- Apoptosis (map04210)
- Apoptosis - multiple species (map04215)

## Diseases
- Spermatogenic failure (H01282)

## Functional classification
- KEGG Orthology (KO) > Brite Hierarchies > Protein families: genetic information processing > Membrane trafficking
- KEGG Orthology (KO) > Brite Hierarchies > Protein families: signaling and cellular processes > Cilium and associated proteins
- KEGG Orthology (KO) > Brite Hierarchies > Protein families: signaling and cellular processes > Cytoskeleton proteins
- Membrane trafficking > Exocytosis > Calcium ion-dependent exocytosis > Septins
- Cilium and associated proteins > Motile cilia and associated proteins > Sperm associated proteins
- Cytoskeleton proteins > Eukaryotic cytoskeleton proteins > Septins > Septins > Group 2

## Genes in model organisms
- Homo sapiens (human): SEPTIN4
- Mus musculus (house mouse): Septin4
- Drosophila melanogaster (fruit fly): Septin4
- Rattus norvegicus (rat): Septin4
- Danio rerio (zebrafish): septin4b, septin4a

## References
- Larisch S et al. A novel mitochondrial septin-like protein, ARTS, mediates apoptosis dependent on its P-loop motif. Nat Cell Biol 2:915-21 (2000) doi:10.1038/35046566
